MNXR207003: reaction in the MetaNetX namespace

Reaction: Torasemide-M5 [side 1] = Torasemide-M5 [side 2]
Mass and charge balanced. Transport between compartments.

The same reaction in each source database:
- VMH TMDM5itr: Torasemide-M5 [cytosol] => Torasemide-M5 [endoplasmic reticulum]
